# Tremor, Semirhythmic
Organism: Homo sapiens
Source: DisGeNet, disease

Members (9):
ACHE, ADORA2A, ADRB2, ATP7A, CHRM4, CYP2D6, HTR1A, SCN8A, TRH